MNXR193922: reaction in the MetaNetX namespace

Reaction: 2 nitric oxide + 2 a reduced flavorubredoxin + 2 H(+) = 2 an oxidized flavorubredoxin + nitrous oxide + H2O
Mass and charge balanced.
EC numbers: 1.18.98

The same reaction in each source database:
- MetaCyc RXN0-2721: 2 a reduced flavorubredoxin + 2 nitric oxide + 2 H+ => 2 an oxidized flavorubredoxin + nitrous oxide + H2O
